MNXR133694: acetylcholinesterase

Reaction: Thiocholine + H(+) + butanoate = butyrylthiocholine + H2O
Mass and charge balanced.
Compounds:
- Thiocholine (MNXM163901; sabiorkM:23110), C5H14NS, charge 1, SMILES CC(S)[N+](C)(C)C
- H(+) (MNXM1; mnx:PROTON), H, charge 1, SMILES [H+]
- butanoate (MNXM458; chebi:17968), C4H7O2, charge -1, SMILES CCCC(=O)[O-]
- butyrylthiocholine (MNXM16417; chebi:41055), C9H20NOS, charge 1, SMILES CCCC(=O)SCC[N+](C)(C)C
- H2O (WATER; mnx:WATER), H2O, charge 0, SMILES [H]O[H]
EC numbers: 3.1.1.7 (acetylcholinesterase); 3.1.1.8 (cholinesterase)

The same reaction in each source database:
- SABIO-RK 8114: H2O + Butyrylthiocholine = Butanoate + Thiocholine
